CLPS: pathway-derived functional interactions
Reactome functional interaction network. Organism: Homo sapiens.

CLPS is functionally linked, without direction, to [same complex] PNLIP.